N-dodecanoylglycine (cpd38254) in ModelSEED biochemistry

formula C14H26NO3, charge -1; SMILES CCCCCCCCCCCC(=O)NCC(=O)[O-]; InChIKey JWGGSJFIGIGFSQ-UHFFFAOYSA-M

Synonyms: (dodecanoylamino)acetate; (lauroylamino)acetate; N-lauroylglycinate; dodecanoylglycinate

ChEBI 142678

Formed in:
- Glycine + Lauroyl-CoA <=> CoA + H+ + N-dodecanoylglycine (rxn55642)
Consumed in:
- O2 + 2 L-Ascorbate + N-dodecanoylglycine => H2O + 2 H+ + 2 Ascorbate radical + N-dodecanoyl-(2S)-hydroxyglycine (rxn54491)